RHEA:39195: 3-oxotetracosanoyl-CoA + NADPH + H(+) = (3R)-hydroxytetracosanoyl-CoA + NADP(+)

Left side:
- 3-oxotetracosanoyl-CoA [3-oxotetracosanoyl-CoA(4−)]: CHEBI:73977; formula C45H76N7O18P3S, charge -4; SMILES CCCCCCCCCCCCCCCCCCCCCC(=O)CC(=O)SCCNC(=O)CCNC(=O)[C@H](O)C(C)(C)COP(=O)([O-])OP(=O)([O-])OC[C@H]1O[C@@H](n2cnc3c(N)ncnc32)[C@H](O)[C@@H]1OP(=O)([O-])[O-]
- NADPH [NADPH(4−)]: CHEBI:57783; formula C21H26N7O17P3, charge -4; SMILES NC(=O)C1=CN([C@@H]2O[C@H](COP(=O)([O-])OP(=O)([O-])OC[C@H]3O[C@@H](n4cnc5c(N)ncnc54)[C@H](OP(=O)([O-])[O-])[C@@H]3O)[C@@H](O)[C@H]2O)C=CC1
- H(+) [hydron]: CHEBI:15378; formula H, charge 1; SMILES [H+]
Right side:
- (3R)-hydroxytetracosanoyl-CoA [(3R)-3-hydroxytetracosanoyl-CoA(4−)]: CHEBI:76377; formula C45H78N7O18P3S, charge -4; SMILES CCCCCCCCCCCCCCCCCCCCC[C@@H](O)CC(=O)SCCNC(=O)CCNC(=O)[C@H](O)C(C)(C)COP(=O)([O-])OP(=O)([O-])OC[C@H]1O[C@@H](n2cnc3c(N)ncnc32)[C@H](O)[C@@H]1OP(=O)([O-])[O-]
- NADP(+) [NADP(3−)]: CHEBI:58349; formula C21H25N7O17P3, charge -3; SMILES NC(=O)c1ccc[n+]([C@@H]2O[C@H](COP(=O)([O-])OP(=O)([O-])OC[C@H]3O[C@@H](n4cnc5c(N)ncnc54)[C@H](OP(=O)([O-])[O-])[C@@H]3O)[C@@H](O)[C@H]2O)c1
Reaction SMILES (left to right): CCCCCCCCCCCCCCCCCCCCCC(=O)CC(=O)SCCNC(=O)CCNC(=O)[C@H](O)C(C)(C)COP(=O)([O-])OP(=O)([O-])OC[C@H]1O[C@@H](N2C=NC3=C2N=CN=C3N)[C@H](O)[C@@H]1OP(=O)([O-])[O-].NC(=O)C1=CN([C@@H]2O[C@H](COP(=O)([O-])OP(=O)([O-])OC[C@H]3O[C@@H](N4C=NC5=C4N=CN=C5N)[C@H](OP(=O)([O-])[O-])[C@@H]3O)[C@@H](O)[C@H]2O)C=CC1.[H+]>>CCCCCCCCCCCCCCCCCCCCC[C@@H](O)CC(=O)SCCNC(=O)CCNC(=O)[C@H](O)C(C)(C)COP(=O)([O-])OP(=O)([O-])OC[C@H]1O[C@@H](N2C=NC3=C2N=CN=C3N)[C@H](O)[C@@H]1OP(=O)([O-])[O-].NC(=O)C1=CC=C[N+]([C@@H]2O[C@H](COP(=O)([O-])OP(=O)([O-])OC[C@H]3O[C@@H](N4C=NC5=C4N=CN=C5N)[C@H](OP(=O)([O-])[O-])[C@@H]3O)[C@@H](O)[C@H]2O)=C1
Status: approved, chemically balanced.
Gene Ontology function: GO:0018454 acetoacetyl-CoA reductase activity
Specific form of: a very-long-chain (3R)-3-hydroxyacyl-CoA + NADP(+) = a very-long-chain 3-oxoacyl-CoA + NADPH + H(+) (RHEA:48680)

Enzymes curated in Swiss-Prot (1 proteins, 1 organisms):
- Saccharomyces cerevisiae (strain ATCC 204508 / S288c) (Baker's yeast): IFA38, Very-long-chain 3-oxoacyl-CoA reductase (P38286; physiological direction left-to-right; curator inference; PMID:17719544)

Literature: PMID:12482854
